# Congenital neurologic anomalies
Organism: Homo sapiens
Source: DisGeNet, disease

Members (10):
ACTB, ACTG1, CRBN, FGD1, HOXA1, HOXB1, L2HGDH, PAX3, PAX6, SPRED1